A KEGG ortholog group

## Functional classification
  KEGG Orthology (KO) > Brite Hierarchies > Protein families: signaling and cellular processes > Prokaryotic defense system
  Prokaryotic defense system > CRISPR-Cas system > Type III CRISPR-Cas system > Subtype III-A factors

Name of this ortholog: CRISPR-associated protein Csm3
KEGG ortholog K09002
Symbol: csm3

## Genes in model organisms
  Mycobacterium tuberculosis H37Rv: Rv2821c

## Cross-references
  COG: COG1337

## References
  Hatoum-Aslan A et al. Genetic characterization of antiplasmid immunity through a type III-A CRISPR-Cas system. J Bacteriol 196:310-7 (2014) doi:10.1128/JB.01130-13
